Target: TXLNA
Organism: Homo sapiens
Identifier: P40222
Protein name: Alpha-taxilin

Regulation collected from pathway and interaction resources:
1. Binding partners, no direction known: BTF3 [HINT, InnateDB, IntAct; PMID 33961781, 25416956]; BTF3L4 [HuRI, IntAct; PMID 25416956, 32296183]; CCHCR1 [HuRI, IntAct; PMID 25416956, 32296183]; CDR2 [HuRI, IntAct; PMID 25416956, 31515488, 32296183]; CEP44 [HuRI, IntAct; PMID 25416956, 32296183]; DTNB [HuRI, IntAct; PMID 25416956, 31515488]; GORASP2 [HuRI, IntAct; PMID 25416956, 29892012, 32296183]; HAUS3 [HuRI, IntAct; PMID 25416956, 32296183]; HYPK [HuRI, IntAct; PMID 25416956, 32296183]; IKBKG [HPRD, InnateDB, NetPath, SPIKE, Wang; PMID 14743216, 17145710]; KANK2 [HuRI, IntAct; PMID 25416956, 32296183]; KRT15 [HuRI, IntAct; PMID 25416956, 32296183]; KRT20 [HuRI, IntAct; PMID 25416956, 32296183]; KRT27 [HINT, HuRI, IntAct; PMID 33961781, 32296183]; KRT31 [HINT, HuRI, IntAct; PMID 33961781, 25416956, 32296183]; KRT34 [HINT, HuRI, IntAct; PMID 33961781, 32296183]; KRT38 [HINT, IntAct; PMID 33961781, 25416956, 29892012, 31515488]; KRT40 [HINT, HuRI, IntAct; PMID 33961781, 25416956, 32296183]; MED4 [HINT, HuRI, IntAct; PMID 25281560, 33961781, 25416956, 32296183]; MIS18A [HINT, HuRI, IntAct; PMID 33961781, 32296183]; NMI [HuRI, IntAct; PMID 25416956, 32296183]; NSMCE2 [HuRI, IntAct; PMID 25416956, 32296183]; NUP62 [HuRI, IntAct; PMID 25416956, 32296183]; RGS20 [HINT, SPIKE; PMID 17353931, 33961781]; RINT1 [HuRI, IntAct; PMID 25416956, 32296183]; TBK1 [HINT, InnateDB, IntAct; PMID 21903422, 32707033, 33961781]; TCL1A [HINT, HuRI, IntAct; PMID 33961781, 25416956, 32296183]; TFIP11 [HuRI, IntAct; PMID 25416956, 31515488, 32296183]; TNIP1 [HuRI, IntAct; PMID 25416956, 32296183]; TXLNB [HINT, HuRI, InnateDB, IntAct; PMID 21903422, 33961781, 25416956, 32296183]
2. Binding partners, no direction known: USHBP1 [HuRI, IntAct; PMID 25416956, 32296183]; VPS52 [HINT, HuRI, IntAct; PMID 33961781, 25416956, 32296183]; WASHC3 [HuRI, IntAct; PMID 25416956, 31515488, 32296183]

Intercellular roles and location: ecm, intracellular, ligand, secreted
NetPath pathways: Tumor necrosis factor (TNF) alpha